IRC8 (SGD:S000003587)
Organism: Saccharomyces cerevisiae S288C
Type: Gene Ontology causal activity model

Annotated activities:
- IRC8 acts in mitotic recombination [mutant phenotype: PMID 18085829]
- IRC8 has no recorded molecular function [no data found: GO_REF:0000015]
Other statements:
- IRC8 (located in cell periphery) [high throughput direct assay: PMID 26928762]
- IRC8 (located in cellular bud) [direct assay: PMID 13679573]
- IRC8 (located in fungal-type vacuole) [high throughput direct assay: PMID 26928762]